MNXR173127: D-Glucose:D-fructose oxidoreductase

Reaction: alpha-D-glucose (MNXM1105027) + D-fructose (MNXM1363862) = D-glucono-1,5-lactone (MNXM1369177) + D-sorbitol (MNXM736685)
Mass and charge balanced.
Compounds:
- alpha-D-glucose (MNXM1105027; chebi:17925), C6H12O6, charge 0, SMILES OC[C@H]1O[C@H](O)[C@H](O)[C@@H](O)[C@@H]1O
- D-fructose (MNXM1363862; chebi:37721), C6H12O6, charge 0, SMILES OC[C@H]1OC(O)(CO)[C@@H](O)[C@@H]1O
- D-glucono-1,5-lactone (MNXM1369177; chebi:16217), C6H10O6, charge 0, SMILES O=C1O[C@H](CO)[C@@H](O)[C@H](O)[C@H]1O
- D-sorbitol (MNXM736685; chebi:17924), C6H14O6, charge 0, SMILES OC[C@@H](O)[C@@H](O)[C@H](O)[C@@H](O)CO
EC numbers: 1.1.99.28 (glucose-fructose oxidoreductase)

The same reaction in each source database:
- ModelSEED rxn15083 (D-Glucose:D-fructose oxidoreductase; R00874): D-Fructose + alpha-D-Glucose = Gluconolactone + Sorbitol
